# 2-keto-3-deoxygluconate permease
KEGG ortholog K02526
Symbol: kdgT

## Functional classification
* KEGG Orthology (KO) > Brite Hierarchies > Protein families: signaling and cellular processes > Transporters
* Transporters > Other transporters > Electrochemical potential-driven transporters

## Genes in model organisms
* Escherichia coli K-12 MG1655: kdgT
* Bacillus subtilis subsp. subtilis 168: kdgT

## Cross-references
* TC: 2.A.10.1
